Phosphoribosyl-ATP (cpd01775) in ModelSEED biochemistry

formula C15H20N5O20P4, charge -5, mass 715.0; SMILES N=c1c2ncn([C@@H]3O[C@H](COP(=O)([O-])OP(=O)([O-])OP(=O)([O-])O)[C@@H](O)[C@H]3O)c2ncn1[C@@H]1O[C@H](COP(=O)([O-])[O-])[C@@H](O)[C@H]1O; InChIKey RKNHJBVBFHDXGR-KEOHHSTQSA-I

Synonyms: 1-(5-Phospho-D-ribosyl)-ATP; 1-(5-Phospho-beta-D-ribosyl)-ATP; 1-(5-Phosphoribosyl)-ATP; 1-(5-phospho-D-ribosyl)-ATP; 1-(5-phospho-beta-D-ribosyl)-ATP; 1-(5-phosphoribosyl)-ATP; 5-phosphoribosyl-ATP; N1-(5-Phospho-D-ribosyl)-ATP

KEGG C02739; MetaCyc PHOSPHORIBOSYL-ATP; ChEBI 73183; BiGG prbatp

Formed in:
- ATP + H+ + PRPP => PPi + Phosphoribosyl-ATP (rxn00789, EC 2.4.2.17)
Consumed in:
- H2O + Phosphoribosyl-ATP => PPi + 2 H+ + Phosphoribosyl-AMP (rxn02834, EC 3.6.1.31)
- Phosphoribosyl-ATP => PPi + Phosphoribosyl-AMP (rxn30699)